Proposed glucomannan and starch biosynthesis pathway in the A
Deep sequencing of voodoo lily (Amorphophallus konjac): an approach to identify relevant genes involved in the synthesis of the hemicellulose glucomannan. Sascha Gille, et al. Planta. 2011 Sep;234(3):515-526. PMC3162142, F4

Proposed glucomannan and starch biosynthesis pathway in the A. konjac corm based on the established EST database. Presented is the nucleotide sugar interconversion pathway from sucrose to GDP-mannose and GDP-glucose, the two building blocks of glucomannan as well as the starch biosynthesis pathway. The necessary converting enzymes found in the EST data are given in red with the number of obtained reads in green. The thickness of the arrows is representative for the number of reads. The highest number of ESTs for this pathway was found to be from CSLA3—a putative glucomannan synthase. UDP-Glc UDP-d-glucose, Glc-1-P glucose-1-phosphate, Glc-6-P glucose-6-phosphate, Fruc-6-P fructose-6-phosphate, Man-6-P mannose-6-phosphate, Man-1-P mannose-1-phosphate, GDP-Man GDP-d-mannose, GDP-Glc GDP-d-glucose, ADP-Glc ADP-d-glucose, CSLA3 cellulose synthase-like family A member 3

Candidate Homo sapiens genes, from OCR of the figure and alias matching: COLQ
